Type: protein
Organism: Homo sapiens

Curated causal relations that act on it:
1. KLKB1 (Plasma kallikrein) up-regulates the activity of [this protein] by cleavage at Arg483 (DQRRSKLrVVGGHPG).
  Evidence (PMID 10068459; in vitro): Proteolytic cleavage of pro-MSP at a single site yields active MSP, a disulfide-linked alphabeta-chain heterodimer. human kallikrein cleaved only at Arg483–Val484, the cleavage site for formation of a- and b-chains.

Regulated entity: MST1
Identifier: P26927
Protein name: Hepatocyte growth factor-like protein